Text mining of the figure suggests these Homo sapiens genes: BAX, ENDOG, PNPT1, VDAC2, OPA1, VDAC1, CGAS, NLRP3

Caption: Pro‐apoptotic factors such as cytochrome c, SMAC/DIABLO and OMI/HTRA2 released from mitochondria trigger caspase‐dependent apoptotic pathway. Mitochondrial DNA released from damaged mitochondria can trigger inflammation mediated by cGAS/STING or the NRLP3 inflammasome unless curtailed by caspases. Small‐molecule or peptide inhibitors have been developed that target distinct steps and players in mitochondrial apoptosis.
Paper: Too much death can kill you: inhibiting intrinsic apoptosis to treat disease. Kaiming Li, et al. EMBO J. 2021 Jul 15;40(14):e107341. PMC8280825, F1
Pathway figure: Mitochondrial apoptosis pathway and opportunities for pharmacological inhibition
